rfc5 (ZFIN:ZDB-GENE-040907-1)
Organism: Danio rerio
Type: Gene Ontology causal activity model

Annotated activities:
- rfc5 acts causally upstream of or within retina development in camera-type eye [mutant phenotype: PMID 15716491]